MNXR137489: Cyclopropylation-2-for-keto-meroacid-1

Reaction: S-adenosyl-L-homocysteine + trans-cyclopropane-keto-meroacid-1-ACP = S-adenosyl-L-methionine + 19-keto-cis-39-C59oyl-ACP
Not balanced or not checked.

The same reaction in each source database:
- ModelSEED rxn13445 (Cyclopropylation-2-for-keto-meroacid-1; CY2KMER1): S-Adenosyl-L-methionine + 19-keto-cis-39-C59oyl-ACP = S-Adenosyl-homocysteine + H+ + trans-cyclopropane-keto-meroacid-1-ACP
